Reaction class: C6a-C7x:O6a+*-*+O7x:C1c+O6a-C1y+O6a; O1a-O7x:*-C7x:C1b-C1x
KEGG reaction class RC00713 (atom-type changes at the reaction centre, the different atoms and the matched atoms)

## Substrate-product pairs
* D-Xylonate / D-Xylonolactone
* (3S,6R)-6-Isopropenyl-3-methyl-2-oxo-oxepanone / (5R)-6-Hydroxy-5-isopropenyl-2-methylhexanoate
* (3S,6S)-6-Isopropenyl-3-methyl-2-oxo-oxepanone / (5S)-6-Hydroxy-5-isopropenyl-2-methylhexanoate
* N-Acyl-L-homoserine lactone / N-Acyl-L-homoserine

## Reactions
* D-Xylonolactone + H2O <=> D-Xylonate (R02427)
* (3S,6R)-6-Isopropenyl-3-methyl-2-oxo-oxepanone + H2O <=> (5R)-6-Hydroxy-5-isopropenyl-2-methylhexanoate (R06391)
* (3S,6S)-6-Isopropenyl-3-methyl-2-oxo-oxepanone + H2O <=> (5S)-6-Hydroxy-5-isopropenyl-2-methylhexanoate (R06393)
* N-Acyl-L-homoserine lactone + H2O <=> N-Acyl-L-homoserine (R08970)

## Pathways
* Pentose and glucuronate interconversions (rn00040)
* Limonene degradation (rn00903)
* Metabolic pathways (rn01100)

## Orthologs
* N-acyl homoserine lactone hydrolase [EC:3.1.1.81] (K13075)
* xylono-1,5-lactonase [EC:3.1.1.110] (K14274)
* epsilon-lactone hydrolase [EC:3.1.1.83] (K14731)
